# 2-Hydroxyglutric Aciduria (D and L Form) (SMP0000136, PW000212)

Organism: Homo sapiens
Category: Metabolite Pathway / Disease

## Description
L-2-Hydroxyglutaric Aciduria (D-2-Hydroxyglutaric Aciduria ) is an autosomal recessive disease caused by a mutation in the L2HGDH gene which codes for L-2-Hydroxygluarate dehydrogenase. A deficiency in this enzyme results in accumulation of L-2-Hydroxyglutaric acid in plasma, spinal fluid, and urine; and L-lysine in plasma and spinal fluid. Symptoms, which present at birth, include ataxia, hypotonia, mental retardation, and seizures. Premature death often results. D-2-Hydroxyglutaric Aciduria is an autosomal recessive disease caused by a mutation in the D2HGDH gene which does for D-2-Hydroxygluarate dehydrogenase. A deficiency in this enzyme results in accumulation of D-2-Hydroxyglutaric acid in plasma, spinal fluid, and urine; oxoglutaric acid in urine; and gabba-aminobutyric acid in spinal fluid. Symptoms, which present at birth, include ataxia, hypotonia, mental retardation, and seizures. Premature death often results.

## Proteins
Aspartate aminotransferase, mitochondrial (GOT2, P00505); Delta-1-pyrroline-5-carboxylate dehydrogenase, mitochondrial (ALDH4A1, P30038); Carbamoyl-phosphate synthase [ammonia], mitochondrial (CPS1, P31327); Succinate-semialdehyde dehydrogenase, mitochondrial (ALDH5A1, P51649); 4-aminobutyrate aminotransferase, mitochondrial (ABAT, P80404); Glutamate--cysteine ligase regulatory subunit (GCLM, P48507); Glutamate--cysteine ligase catalytic subunit (GCLC, P48506); Glutamine--tRNA ligase (QARS1, P47897); Glutamate decarboxylase 1 (GAD1, Q99259); Alanine aminotransferase 1 (GPT, P24298); Amidophosphoribosyltransferase (PPAT, Q06203); GMP synthase [glutamine-hydrolyzing] (GMPS, P49915); Glutamine--fructose-6-phosphate aminotransferase [isomerizing] 1 (GFPT1, Q06210); Probable glutamate--tRNA ligase, mitochondrial (EARS2, Q5JPH6); Glutamine synthetase (GLUL, A8YXX4); Glutaminase liver isoform, mitochondrial (GLS2, Q9UI32); Glutamate dehydrogenase 1, mitochondrial (GLUD1, P00367); N-acetyl-D-glucosamine kinase (NAGK, Q9UJ70); Glutathione synthetase (GSS, P48637); CAD protein (CAD, P27708); Glucosamine 6-phosphate N-acetyltransferase (GNPNAT1, Q96EK6); Glutathione reductase, mitochondrial (GSR, P00390)

## Metabolites
1-Pyrroline-5-carboxylic acid; 5-Phosphoribosylamine; Acetyl-CoA; Adenosine diphosphate; Adenosine diphosphate ribose; Adenosine monophosphate; Adenosine triphosphate; Ammonia; Carbamoyl phosphate; Carbon dioxide; Carbonic acid; Chitin; Coenzyme A; Fructose 6-phosphate; Glucosamine 6-phosphate; Glutathione; Glycine; Guanosine monophosphate; Hydrogen Ion; L-Alanine; L-Aspartic acid; L-Cysteine; L-Glutamic acid; L-Glutamine; N-Acetyl-D-Glucosamine 6-Phosphate; NAD; NADH; NADP; NADPH; Nicotinic acid adenine dinucleotide; Oxalacetic acid; Oxidized glutathione; Oxoglutaric acid; Phosphate; Phosphoribosyl pyrophosphate; Phosphoric acid; Pyrophosphate; Pyruvic acid; Succinic acid; Succinic acid semialdehyde; Water; Xanthylic acid; γ-Aminobutyric acid; γ-Glutamylcysteine

## Steps
1. NAD + 2 Water + 1-Pyrroline-5-carboxylic acid <=> L-Glutamic acid + NADH; enzyme: Delta-1-pyrroline-5-carboxylate dehydrogenase, mitochondrial (ALDH4A1); EC 1.2.1.88; in Mitochondrion
2. Adenosine triphosphate + L-Glutamic acid + Ammonia => L-Glutamine + Adenosine diphosphate + Phosphate; enzyme: Glutamine synthetase (GLUL); EC 6.3.1.2; in Cytoplasm
3. L-Glutamine + Water => L-Glutamic acid + Ammonia; enzyme: Glutaminase liver isoform, mitochondrial (GLS2); EC 3.5.1.2; in Mitochondrion
4. L-Glutamic acid + NAD + Water => Ammonia + Oxoglutaric acid + NADH; enzyme: Glutamate dehydrogenase 1, mitochondrial (GLUD1); EC 1.4.1.3; in Mitochondrion
5. L-Alanine + Oxoglutaric acid <=> Pyruvic acid + L-Glutamic acid; enzyme: Alanine aminotransferase 1 (GPT); EC 2.6.1.2; in Cytoplasm
6. 5-Phosphoribosylamine + L-Glutamic acid + Pyrophosphate <=> Water + Phosphoribosyl pyrophosphate + L-Glutamine; enzyme: Amidophosphoribosyltransferase (PPAT); EC 2.4.2.14; in Cytoplasm
7. L-Glutamine + Fructose 6-phosphate => Glucosamine 6-phosphate + L-Glutamic acid; enzyme: Glutamine--fructose-6-phosphate aminotransferase (GFPT1); EC 2.6.1.16; in Cytoplasm
8. Acetyl-CoA + Glucosamine 6-phosphate => N-Acetyl-D-Glucosamine 6-Phosphate + Coenzyme A; enzyme: Glucosamine 6-phosphate N-acetyltransferase (GNPNAT1); EC 2.3.1.4; in Cell Membrane
9. L-Glutamic acid => Carbon dioxide + γ-Aminobutyric acid; enzyme: Glutamate decarboxylase 1 (GAD1); EC 4.1.1.15; in Cytoplasm
10. Oxoglutaric acid + γ-Aminobutyric acid <=> L-Glutamic acid + Succinic acid semialdehyde; enzyme: 4-aminobutyrate aminotransferase, mitochondrial (ABAT); in Cytoplasm
11. NAD + Water + Succinic acid semialdehyde => Succinic acid + Hydrogen Ion + NADH; enzyme: Succinate-semialdehyde dehydrogenase, mitochondrial (ALDH5A1); EC 1.2.1.24; in Mitochondrion
12. L-Cysteine + Adenosine triphosphate + L-Glutamic acid => Adenosine diphosphate ribose + γ-Glutamylcysteine + Phosphate; enzyme: Glutamate--cysteine ligase (GCLM, GCLC); EC 6.3.2.2; in Cytoplasm
13. 3 N-Acetyl-D-Glucosamine 6-Phosphate + 3 Adenosine diphosphate ribose => 3 Adenosine triphosphate + 3 Chitin; enzyme: N-acetyl-D-glucosamine kinase (NAGK); EC 2.7.1.59; in Cytoplasm
14. Glycine + Adenosine triphosphate + γ-Glutamylcysteine => Glutathione + Adenosine diphosphate + Phosphate; enzyme: Glutathione synthetase (GSS); EC 6.3.2.3; in Cytoplasm
15. Water + 2 Adenosine triphosphate + L-Glutamine + Carbonic acid => Carbamoyl phosphate + L-Glutamic acid + 2 Adenosine diphosphate + Phosphoric acid; enzyme: CAD protein (CAD); in Cytoplasm
16. tRNA(Gln) + L-Glutamine + Adenosine triphosphate => L-Glutaminyl-tRNA(Gln) + Adenosine monophosphate + Pyrophosphate; enzyme: Glutamine--tRNA ligase (QARS1); EC 6.1.1.18
17. Water + Nicotinic acid adenine dinucleotide + Adenosine triphosphate + L-Glutamine => Adenosine monophosphate + L-Glutamic acid + NAD + Pyrophosphate; in Cytoplasm
18. Water + Adenosine triphosphate + L-Glutamine + Xanthylic acid => Adenosine monophosphate + Guanosine monophosphate + L-Glutamic acid + Pyrophosphate; enzyme: GMP synthase [glutamine-hydrolyzing] (GMPS); EC 6.3.5.2; in Cytoplasm
19. L-Aspartic acid + Oxoglutaric acid <=> L-Glutamic acid + Oxalacetic acid; enzyme: Aspartate aminotransferase, mitochondrial (GOT2); in Cytoplasm
20. Oxoglutaric acid + Adenosine triphosphate + tRNA(Glu) => Adenosine monophosphate + L-Glutamyl-tRNA(Glu) + Pyrophosphate; enzyme: Probable glutamate--tRNA ligase, mitochondrial (EARS2); EC 6.1.1.17; in Cytoplasm
21. Oxidized glutathione + NADPH <=> 2 Glutathione + NADP; enzyme: Glutathione reductase, mitochondrial (GSR); EC 1.8.1.7; in Mitochondrion
22. Carbon dioxide + 2 Adenosine triphosphate + Ammonia + Water => Carbamoyl phosphate + Phosphoric acid + 2 Adenosine diphosphate; enzyme: Carbamoyl-phosphate synthase [ammonia], mitochondrial (CPS1); EC 6.3.4.16; in Mitochondrion

## Linked pathways
Histidine Metabolism (SMP0000044) via L-Glutamic acid; Pyrimidine Metabolism (SMP0000046) via Carbamoyl phosphate; Purine Metabolism (SMP0000050) via 5-Phosphoribosylamine; Urea Cycle (SMP0000059) via L-Glutamic acid; Glutathione Metabolism (SMP0000015) via L-Glutamic acid; Arginine and Proline Metabolism (SMP0000020) via 1-Pyrroline-5-carboxylic acid, γ-Aminobutyric acid

## References
PMID 16601864, PMID 22391998, PMID 25763823, PMID 26635200, PMID 11181995